Tubulysin D
KEGG compound C15704

Properties:
Formula: C43H65N5O9S
Exact mass: 827.4503
Mol weight: 828.0693
Sequence: 0 Pip  1 Ile  2 Val  3 Mao  4 Cys  5 Phe  6 Mtn
Type: PKNRP
Organism: Angiococcus disciformis
Gene: 0 TubB [UP:Q5ZPB0]; 1-2 TubC [UP:Q5ZPA9]; 3-4 TubD [UP:Q5ZPA8]; 5 TubE [UP:Q5ZPA7]; 6 TubF [UP:Q5ZPA6]

Comment:
0 Pip is modified by N-methyl. (i.e. N-Methyl-L-pipecolic acid)

Cross-references:
PubChem: 47205030
ChEBI: 80036
KNApSAcK: C00015655
NIKKAJI: J1.435.030F
